Organism: Homo sapiens

Regulation collected from pathway and interaction resources:
1. E2F4 (Transcription factor E2F4) induces transcription of [this gene product] [DoRothEA-A, ORegAnno, PAZAR, DoRothEA confidence A; PMID 22951020]

Intercellular roles and location: cell surface, intracellular, plasma membrane, receptor, transmembrane, transporter

Target: SLC2A13
Identifier: Q96QE2
Protein name: Proton myo-inositol cotransporter